Ortholog: two-component system, NarL family, response regulator PprB
KEGG ortholog K27077
Symbol: pprB

[Pathways]
- Two-component system (map02020)

[Functional classification]
- KEGG Orthology (KO) > Brite Hierarchies > Protein families: signaling and cellular processes > Two-component system
- Two-component system > NarL family > PprA–PprB (biofilm formation)

[Genes in model organisms]
- Pseudomonas aeruginosa PAO1: pprB

[Cross-references]
- COG: COG2197
- GO: 0000156

[References]
- de Bentzmann S et al. Unique biofilm signature, drug susceptibility and decreased virulence in Drosophila through the Pseudomonas aeruginosa two-component system PprAB. PLoS Pathog 8:e1003052 (2012) doi:10.1371/journal.ppat.1003052
